Text mining of the figure suggests these Homo sapiens genes: MMP11, NOTCH1, FYN, SP1, SATB1

Caption: PrPC promotes cancer cell metastasis. PrPC could promote cancer cell metastasis through activation of the MEK/ERK pathway and consequent transactivation of MMP11. PrPC promotes EMT through the activation of the ERK2/MAPK1 pathway during cancer metastasis. PrPC could promote tumor metastasis via up-regulating the PrPC-Fyn-SP1-SATB1 axis. Notch1 and PrPC could form an interaction network to promote cancer cell metastasis. ERK, Extracellular-signal-regulated kinase; MEK, Mitogen-activated protein kinases; MMP11, Matrix metalloproteinase-11; MAPK, Mitogen-activated protein kinase; EMT, Epithelial-mesenchymal transition; SATB1, Special AT-rich sequence-binding proteins 1; SP1, Specificity protein 1.
Paper: The Role of Cellular Prion Protein in Cancer Biology: A Potential Therapeutic Target. Manqiu Ding, et al. Front Oncol. 2021;11:742949. PMC8476782, F2
Pathway figure: Cellular Prion Protein in Cancer Biology: A Potential Therapeutic Target
